Complex: Eif1-Eif1a-Eif3b preinitiation complex
Organism: Rattus norvegicus
Source: CORUM 5.0

Subunits:
Eif1
Eif1a
Eif3b